Increased, secrection of FSH from anterior pituitary leads to Hyperplasia, ovarian stromal cells
Key event relationship 1090, AOP-Wiki
Upstream event: Increased, secrection of FSH from anterior pituitary
Downstream event: Hyperplasia, ovarian stromal cells

Part of:
- Antiestrogen activity leading to ovarian adenomas and granular cell tumors in the mouse (AOP 165)